SBML model, repository sybila/biodivine-boolean-models: HGF Signaling in Keratinocytes (part 1 of 2)

Publication: PMID 22962472

Compartments: extracellular; cytosol

Species
- PTEN [extracellular]: symbol S_1; fixed
- HGF [extracellular]: symbol S_19; fixed
- DUSP1 [extracellular]: symbol S_20; fixed
- PAI-1 [extracellular]: symbol S_35; fixed
- EGF [extracellular]: symbol S_64; fixed
- AKAP12 [extracellular]: symbol S_68; fixed
- CellMigration [cytosol]: symbol S_2; initial 0; levels 0-1. Represents a cell migration event [1].
- PKC [cytosol]: symbol S_3; initial 0; levels 0-1. The protein kinase c family consists of 15 isozymes in humans [49]. Protein Kinase C alpha Uniprot ID: P17252 Gene Name: PRKCA Gene ID:5578
- RSK [cytosol]: symbol S_4; initial 0; levels 0-1. Ribosomal protein S6 kinase, 90kDa, polypeptide 1 [Homosapiens (human)]
- EGFR [cytosol]: symbol S_5; initial 0; levels 0-1. EGFR_PM is ON when EGF AND (PKC is OFF), unless ({EGF AND Cbl} are ON} AND PKC is OFF). Independently of that, EGFR_PM can also be ON if (PKC AND Ca) are ON AND (alpha-q_R OR alpha-i_R OR alpha-12_13_R) are ON. PTP1b is a negative regulator, but because it is more involved in the recycling endosome (not included in our network), it will fall out of logic {[30], [3], Bourdeau}. ==[[EGFR_PM]]== =
- DAG [cytosol]: symbol S_6; initial 0; levels 0-1. Diacylglycerol PubChem ID: 6026790
- cMYC [cytosol]: symbol S_7; initial 0; levels 0-1. v-myc myelocytomatosis viral oncogene homolog UniProt ID: P01106
- EGR1 [cytosol]: symbol S_8; initial 0; levels 0-1. Early growth response 1 [Homo sapiens (human)]
- JNK [cytosol]: symbol S_9; initial 0; levels 0-1. Depending on the model, this node may represent JNK1, JNK2, or JNK3. JNK1 Uniprot ID: P45984 JNK2 Uniprot ID: P45983 JNK3 Uniprot ID: P53779 In the case of EGFR ErbB Signaling models, this node represents JNK1 [1].
- MLK3 [cytosol]: symbol S_10; initial 0; levels 0-1. Mitogen-activated protein kinase kinase kinase 11 UniProt ID: Q16584
- Proliferation [cytosol]: symbol S_11; initial 0; levels 0-1. Indication of cellular proliferation activities.
- Ras [cytosol]: symbol S_12; initial 0; levels 0-1
- Integrins [cytosol]: symbol S_13; initial 0; levels 0-1. Integrin, alpha 5(fibronectin re
- Erk [cytosol]: symbol S_14; initial 0; levels 0-1. mitogen-activated protein kinase Mitogen-activated protein kinase 1 UniProt ID: P28482
- Cdc42_Rac1 [cytosol]: symbol S_15; initial 0; levels 0-1. Cell division cycle 42 [Homo sapiens (human)]
- cJUN [cytosol]: symbol S_16; initial 0; levels 0-1. v-jun sarcoma virus 17 oncogene homolog UniProt ID: P05412 Gene Name: JUN Gene ID: 3725
- CDK2 [cytosol]: symbol S_17; initial 0; levels 0-1. Cyclin-dependent kinase 2 [Homo sapiens(human)]
- Plasmin [cytosol]: symbol S_18; initial 0; levels 0-1. Plasminogen [Homo sapiens(human)]
- IL8 [cytosol]: symbol S_21; initial 0; levels 0-1. Interleukin 8 [Homo sapiens (human)] UniProt
- Shc [cytosol]: symbol S_22; initial 0; levels 0-1. Src homology 2 domain containing transforming protein 1 UniProt ID:P29353 Gene Name: SHC1 Gene ID: 6464
- PLC_g [cytosol]: symbol S_23; initial 0; levels 0-1. Phospholipase C, gamma 1 (PLCG1) UniProt Accession ID: P19174 Gene Name: PLCG1 NCBI Gene ID: 5535
- CTGF [cytosol]: symbol S_24; initial 0; levels 0-1. Connective tissue growth factor [Homo sapiens(human)]
- Mekk4 [cytosol]: symbol S_25; initial 0; levels 0-1. Mitogen-activated protein kinase kinase kinase 4 Uniprot ID: Q9Y6R4 Gene Name: MAP3K4
- PAK2 [cytosol]: symbol S_26; initial 0; levels 0-1. p21 protein (Cdc42/Rac)-activated kinase 2 [Homo sapiens(human)]
- CDKN1A [cytosol]: symbol S_27; initial 0; levels 0-1. Cyclin-dependent kinase inhibitor 1A (p21, Cip1) [Homo sapiens (human)]
- CDKN2A [cytosol]: symbol S_28; initial 0; levels 0-1. Cyclin-dependent kinase inhibitor 2A [Homo sapiens(human)]
- C3G [cytosol]: symbol S_29; initial 0; levels 0-1. Rap guanine nucleotide exchange factor (GEF) 1 [Homo sapiens (human)]
- CRKL [cytosol]: symbol S_30; initial 0; levels 0-1. v-crk avian sarcoma virus CT10 oncogene homolog-like [Homo sapiens (human)]
- STAT3 [cytosol]: symbol S_31; initial 0; levels 0-1. signal transducer and activator of transcription 3 (acute-phase response factor) (STAT3) UniProt Accession ID: P40763 Gene Name: STAT3 Gene ID: 6774 signal tra
- Mekk7 [cytosol]: symbol S_32; initial 0; levels 0-1. Mitogen-activated protein kinase kinase kinase 7 [ Homo sapiens (human) ] UniProt ID:&
- PAK1 [cytosol]: symbol S_33; initial 0; levels 0-1. P21/cdc42/Rac-1 activated kinase UniProt ID: Q13153 Gene Name: PAK1 Gene ID: 5058
- Mkk6 [cytosol]: symbol S_34; initial 0; levels 0-1. Mitogen-activated protein kinase kinase 6 UniProt ID: P52564
- Raf [cytosol]: symbol S_36; initial 0; levels 0-1. Zinc fingers and homeoboxes 2 [Homosapiens (human)] Uniprot ID: P04049
- MMP1_10 [cytosol]: symbol S_37; initial 0; levels 0-1. Matrix metallopeptidase 1 (interstitial collagenase) [Homo sapiens (human)]
- DOCK180 [cytosol]: symbol S_38; initial 0; levels 0-1. Dedicator of cytokinesis 1 [Homo sapiens(human)] U
- CyclinD [cytosol]: symbol S_39; initial 0; levels 0-1. Cyclin D1 [Homo sapiens
- Rap1 [cytosol]: symbol S_40; initial 0; levels 0-1
- PAK3 [cytosol]: symbol S_41; initial 0; levels 0-1. p21 protein (Cdc42/Rac)-activated kinase 3 [Homo sapiens(human)]
- ETS [cytosol]: symbol S_42; initial 0; levels 0-1. v-ets avian erythroblastosis virus E26 oncogene homolog 1 [
- uPA [cytosol]: symbol S_43; initial 0; levels 0-1. Plasminogen activator, urokinase [Homo sapiens(human)]
- CREB [cytosol]: symbol S_44; initial 0; levels 0-1. cAMP responsive element binding protein 1 Cyclic AMP-responsive element-binding protein 1 UniProt ID: P16220 Gene Name: CREB1
- PI3K [cytosol]: symbol S_45; initial 0; levels 0-1. phosphoinositide-3-kinase catalytic, alpha polypeptide (PIK3CA) UniProt Accession ID: P42336 catalytic, beta polypeptide (PIK3CB) UniProt Accessio
- SOS [cytosol]: symbol S_46; initial 0; levels 0-1. Son of sevenless homolog 1 (Drosophila) [Homo sapiens (human)] Uniprot ID: Q07889
- Mkk4 [cytosol]: symbol S_47; initial 0; levels 0-1. Dual specificity mitogen-activated protein kinase kinase 4 UniProt ID: P45985